Syringin (cpd01082) in ModelSEED biochemistry

formula C17H24O9, charge 0, mass 372.0; SMILES COc1cc(/C=C/CO)cc(OC)c1O[C@@H]1O[C@H](CO)[C@@H](O)[C@H](O)[C@H]1O; InChIKey QJVXKWHHAMZTBY-GCPOEHJPSA-N

Synonyms: 4-O-(beta-D-glucosyl)-trans-4-sinapoyl alcohol; 4-[(1E)-3-hydroxyprop-1-en-1-yl]-2,6-dimethoxyphenyl beta-D-glucopyranoside; Eleutheroside B; Ligustrin; Lilacin; MAGNOLENIN A; Methoxyconiferine; Syrigin

KEGG C01533; MetaCyc CPD-63; ChEBI 9380

Formed in:
- D-Glucose + Sinapyl alcohol => H2O + Syringin (rxn02574, EC 3.2.1.126)
- UDP-glucose + Sinapyl alcohol => UDP + H+ + Syringin (rxn02575, EC 2.4.1.111)
- beta-D-Glucose + Sinapyl alcohol => H2O + Syringin (rxn15412, EC 3.2.1.126)
- Sinapyl alcohol + alpha-D-Glucose => H2O + Syringin (rxn15413, EC 3.2.1.126)
- Sinapyl alcohol + UDP-GLUCOSE => UDP + H+ + Syringin (rxn25285, EC 2.4.1.111)